Root epidermis, root
Oryza sativa, GreenCells

Tissue: root

Markers from single-cell data (lncRNA) (32):
- OSAT_LNC000065
- OSAT_LNC000789
- XLOC_001613
- LOC_Os11r13132
- OSAT_LNC001918
- OSAT_LNC000040
- OSAT_LNC000347
- XLOC_001766
- XLOC_002350
- XLOC_002036
- XLOC_002234
- OSAT_LNC000130
- OSAT_LNC000862
- XLOC_000093
- LOC_Os04r24515
- XLOC_000001
- XLOC_000058
- OSAT_LNC001335
- OSAT_LNC000379
- OSAT_LNC000109
- OSAT_LNC001628
- OSAT_LNC000432
- OSAT_LNC000102
- OSAT_LNC001135
- XLOC_000524
- OSAT_LNC001919
- OSAT_LNC000345
- OSAT_LNC001563
- OSAT_LNC001233
- OSAT_LNC001578
- OSAT_LNC000157
- OSAT_LNC000870
